MNXR199019: reaction in the MetaNetX namespace

Reaction: Ergotamine (MNXM731773) = lysergic acid (MNXM738780)
Not balanced or not checked.
Compounds:
- Ergotamine (MNXM731773; keggC:C07544), C33H35N5O5, charge 0, SMILES CN1C[C@H](C(=O)N[C@]2(C)O[C@@]3(O)C4CCCN4C(=O)[C@H](CC4=CC=CC=C4)N3C2=O)C=C2C3=C4C(=CNC4=CC=C3)CC21
- lysergic acid (MNXM738780; chebi:6604), C16H16N2O2, charge 0, SMILES CN1C[C@H](C(=O)O)C=C2C3=CC=CC4=C3C(=CN4)C[C@H]21

The same reaction in each source database:
- KEGG R12830: Lysergic acid <=> Ergotamine
